DTNB (Homo sapiens): relations recorded in PhosphoSitePlus

DTNB has its phosphorylation controlled by PRKACA [PMID 22978324]; PRKCA [PMID 22978324, 25814448].